A-GLUCOSYLOXYANTHRAQUINONE (cpd22222) in ModelSEED biochemistry

formula C20H18O8, charge 0, mass 386.0; SMILES O=C1c2ccccc2C(=O)c2c(O[C@@H]3O[C@H](CO)[C@@H](O)[C@H](O)[C@H]3O)cccc21; InChIKey KIAQLDGFGYNFJU-DBTZYBQZSA-N

Synonyms: a glucosyloxyanthraquinone; glucosyloxyanthraquinone

MetaCyc A-GLUCOSYLOXYANTHRAQUINONE

Formed in:
- Hydroxyanthraquinones + UDP-GLUCOSE <=> UDP + A-GLUCOSYLOXYANTHRAQUINONE (rxn17545, EC 2.4.1.181)
- UDP-glucose + Hydroxyanthraquinones <=> UDP + A-GLUCOSYLOXYANTHRAQUINONE (rxn41529, EC 2.4.1.181)